Mechanism of OX1R-driven apoptosis
The orexin receptor OX1R in colon cancer: a promising therapeutic target and a new paradigm in G protein-coupled receptor signalling through ITIMs. Marc Laburthe, et al. Br J Pharmacol. 2012 Mar;165(6):1678-1687. PMC3372822, F2

Mechanism of OX1R-driven apoptosis. Activation of OX1R by orexins promotes the dissociation of Gq protein into αq and βγ dimers. The classical pathway resulting in phospholipase C activation by αq is not involved in OX1R-mediated apoptosis and is shown in grey. Freed βγ dimers stimulate the Src-tyrosine kinase resulting in the phosphorylation of the two ITIMs of OX1R. The phosphotyrosine phosphatase SHP-2 is then recruited by OX1R and activated thereby. Activated SHP-2 is mandatory for subsequent cytochrome c-mediated mitochondrial apoptosis. PLC, phospholipase C; Cyt c, cytochrome c; DAG, diacylglycerol; SHP-2, SH2 domain-containing phosphotyrosine phosphatase-2. See text for details.

Text mining of the figure suggests these Homo sapiens genes: PLCB2, PLCB3, CASP2, PLCB4, PLCD1, PLCE1, TCF23, PLCD3, CASP3, PLCB1, GNA14, CASP12, CASP1, CASP4, CASP6, SRC, CASP5, CASP14, GNAQ, PTPN11, CASP7, GNA15, GNA11, PLCD4, PLCZ1, CASP8, CASP9, CASP10, PLCG2, PLCG1
